# HIV Vpr to intrinsic apoptotic pathway
KEGG network element N00453, Homo sapiens
Type: Pathogen

## Definition
Vpr -> BCL2

## Steps
Step 1: Vpr (vpr) activates BCL2.

## Perturbants
* K22202 (Vpr)  vpr; HIV-1 virus protein R

## Genes
* BCL2; BCL2, apoptosis regulator (GeneID 596)

## Network maps
* Apoptosis (nt06524)
* Human immunodeficiency virus 1 (HIV-1) (nt06161)

## Pathways
* Human immunodeficiency virus 1 infection (hsa05170)

## Diseases
* HIV infection (H01563)

## References
* Cummins NW and Badley AD. Mechanisms of HIV-associated lymphocyte apoptosis: 2010. Cell Death Dis 1:e99 (2010) doi:10.1038/cddis.2010.77
* Gougeon ML. Apoptosis as an HIV strategy to escape immune attack. Nat Rev Immunol 3:392-404 (2003) doi:10.1038/nri1087
